EC 5.6.1.7: chaperonin ATPase (BRENDA) (part 1 of 9)
BRENDA pathways: oxidative phosphorylation; purine metabolism
KEGG pathways: Biosynthesis of secondary metabolites; Purine metabolism
MetaCyc pathways: ATP biosynthesis; adenosine nucleotides degradation II

Protein:
- Escherichia coli, Thermococcus kodakarensis, Bos taurus, Oryctolagus cuniculus, Saccharomyces cerevisiae, Thermoanaerobacter brockii, Pisum sativum, Rhizobium leguminosarum, Methanococcus maripaludis, Thermococcus sp., Thermococcus sp. KS-1, Amoeba proteus, Homo sapiens, Bacillus subtilis, Notothenia coriiceps, Trypanosoma cruzi, Mycobacterium tuberculosis, Methanosarcina mazei, Entamoeba histolytica, Wolbachia endosymbiont of Dirofilaria immitis, Thermus thermophilus, Saccharolobus solfataricus, Saccharolobus shibatae, Danio rerio, Methanocaldococcus jannaschii, Pyrococcus furiosus, Pyrococcus horikoshii, Thermoplasma acidophilum, Escherichia coli BL21, Escherichia coli JM105, Thermus thermophilus HB8, Tetrahymena thermophila, Helicobacter pylori, Mus musculus, Pseudomonas phage EL, Arabidopsis thaliana, Brassica napus, Chlamydomonas reinhardtii, Thermococcus kodakarensis KU216, Chlamydia trachomatis, Chlamydia trachomatis L2 434/Bu, Carboxydothermus hydrogenoformans, Caenorhabditis elegans [Higurashi 1999, Izumi 1999, Ranson 1998, Mendoza 1996, Cross 1996, Roseman 1996, Kubota 1995, Diamant 1995, Todd 1995, Truscott 1994, Gao 1994, Todd 1994, Terlesky K.C.; Tabita 1991, Viitanen 1990, Lubben 1989, George 2004, Kusmierczyk 2003a, Inobe 2001, Melkani 2003, Meyer 2003, Kusmierczyk 2003b, Kafri 2003, Yoshida 2002, Jung 2001, Wadhwa 2005]
- further papers [Endo 2006, Chaudhuri 2005, Pucciarelli 2006, Fernandes 2005, Melkani 2005, Yi 2006, van Duijn 2006, Qamra 2004, Figueiredo 2004, Khor 2004, Chaudhry 2004, Bartolucci 2005, Cabo-Bilbao 2006, van der Giezen 2005, Jones 2006, Bazzocchi 2004, Horst 2005, Panda 2004, Shimamura 2004, Valle 2001, Ruggero 1998, Guagliardi 1995, Quaite-Randall 1995, Knapp 1994, Schoehn 2000]
- further papers [Ellis 1998, Guagliardi 1994, Melkani 2008, Hawkins 2008, Tang 2008, Hongo 2006, Bonshtien 2007, Bross 2008, Danziger 2006, Hirai 2008, Kanzaki 2008, Li 2009, Tehver 2008, BRENDA reference 699544, Grason 2008, Chapman 2008, Chaudhuri 2009, Kanno 2009, Luo 2009, Chen 2009, Pan 2010, McCormack 2009, Amit 2010, Kim 2010, Tokuriki 2009]
- further papers [Zhang 2010, Seixas 2010, Cun 2010, Douglas 2011, Clare 2012, Tyagi 2010, Stuart 2011, Illingworth 2011, Chen 2011, Zhang 2011, Illingworth 2015, Melkani 2012, Skjaerven 2015, Koike-Takeshita 2014, Dalton 2015, Hayer-Hartl 2016, Willison 2018, Semenyuk 2015, Troesch 2015, Mizobata 2018, Ogawa 2018, Gao 2015, Chilukoti 2016, Illingworth 2017, Molugu 2015]
- further papers [Yamamoto 2016, Korobko 2016, An 2017, Gruber 2017, Wang 2018, Boshoff 2015, Pouchucq 2018, Chen 2023, Zhao 2018a, Rodriguez-Vazquez 2021, Cuellar 2019, Zhao 2018b, Wang 2019]
- Thermococcus strain KS-1; Thermococcus sp. [Yoshida 2007]
- acidothermophilic archaeon; Sulfolobus sp., Sulfolobus sp. 7 [Yoshida 1998]
- anoxygenic photosynthetic purple sulfur bacterium; Allochromatium vinosum [Torres-Ruiz 1992]
- beta subunit of enzyme; Saccharolobus shibatae [Koeck 1998]
- ecotype Columbia; Arabidopsis thaliana [Mao 2015]
- gram-positive, thermophilic anaerobe; Acetivibrio thermocellus [Cross 1996]
- human Hep-2 cells; Homo sapiens [Kubota 1995]
- mouse; Mus musculus [Kubota 1995]
- pea seedlings; Pisum sativum [Viitanen 1995]
- purple non-sulfur photosynthetic bacterium; Cereibacter sphaeroides [Terlesky K.C.; Tabita 1991]
- thermophilic archaeon; Thermoplasma acidophilum [Gutsche 2000]
- thermophilic bacterium; Thermus thermophilus [Taguchi H.; Konishi 1991]
- thermophilic strain MS, highly homologous to Bacillus stearothermophilus; Bacillus sp. (in: Bacteria) [Teshima 2000]
- used in complex with gp23 and gp31 of bacteriophage T4; Escherichia coli [Clare 2009]
- used in complex with gp23 of bacteriophage T4 and GroEL of Escherichia coli; used in complex with gp31 of bacteriophage T4 and GroEL of Escherichia coli; Tequatrovirus T4 [Clare 2009]
- A0A1S6LQX4, A0A1S6LQU3, A0A1S6LQU0, A0A1S6LQU6, A0A1S6LQU1, A0A1S6LQU9, A0A1S6LQW6, A0A1S6LQW7 (subunits TRiC_alpha, TRiC_beta, TRiC_gamma, TRiC_delta, TRiC_epsilon, TRiC_zeta, TRiC_eta, and TRiC_theta); Glaciozyma antarctica [Yusof 2019]
- A8JE91; Chlamydomonas reinhardtii [Zhang 2016]
- cct2 (O30560), cct1 (O30561), cct3 (Q9HHA2); Haloferax volcanii [Large 2002]
- CHY_0413 (Q3AF10); Carboxydothermus hydrogenoformans, Carboxydothermus hydrogenoformans ATCC BAA-161 [An 2016]
- CPN60A2 (Q56XV8); Arabidopsis thaliana [Vitlin Gruber 2018]
- CPN60B3 (C0Z361), CPN60A1 (P21238), CPN60B4 (Q9C667), CPN60B1 (P21240), CPN60B2 (Q9LJE4); Arabidopsis thaliana [Zhao 2018a]
- groEL (P0A6F5); Escherichia coli [Chapman 2009, Hosono 2008, Saibil 2013, Haldar 2015, Yan 2018, Lorimer 2018, Puri 2019, Singh 2020]
- groL (Q548M1); Escherichia coli [Suzuki 2016]
- hsp60 (Q877G8); Methanococcus maripaludis [Lopez 2015]
- J3T995 (gene groEL); Mycoplasma gallisepticum, Mycoplasma gallisepticum Rlow [Tan 2015]
- LdCL_260011600 (Q963A7); Leishmania donovani [Zamora-Veyl 2005]
- OBP_246 (G9I9H9); Pseudomonas phage OBP [Semenyuk 2016]
- PF1974 (Q8TZL6); Pyrococcus furiosus [Chen 2007]
- Q2Z0T5 (bacteriophage of Pseudomonas aeruginosa); Pseudomonas phage EL [Bracher 2020]

References:
[Gutsche 2000] Gutsche, I.; Mihalache, O.; Baumeister, W. ATPase cycle of an archael chaperonin (2000), J. Mol. Biol., 300, 187-196.
[Teshima 2000] Teshima, T.; Kohda, J.; Kondo, A.; Yohda, M.; Tamura, a.; Fukuda, H. Affinity purification of fusion chaperonin Cpn60-(His)6 from thermophilic bacterium Bacillus strain MS and its use in facilitating protein refolding and preventing heat denaturation (2000), Biotechnol. Prog., 16, 442-446.
[Higurashi 1999] Higurashi, T.; Nosaka, K.; Mizobata, T.; Nagai, J.; Kawata, Y. Unfolding and refolding of Escherichia coli chaperonin GroES is expressed by a three-state model (1999), J. Mol. Biol., 291, 703-713.
[Izumi 1999] Izumi, M.; Fujiwara, S.; Takagi, M.; Kanaya, S.; Imanaka, T. Isolation and characterization of a second subunit of molecular chaperonin from Pyrococcus kodakaraensis KOD1: analysis of an ATPase-deficient mutant enzyme (1999), Appl. Environ. Microbiol., 65, 1801-1805.
[Yoshida 1998] Yoshida, T.; Yohda, M.; Suzuki, M.; Yazaki, K.; Miura, K-I.; Endo, I. Characterization of homo-oligomeric complexes of alpha and beta chaperonin subunits from the acidothermophilic archaeon, Sulfolobus sp. strain 7 (1998), Biochem. Biophys. Res. Commun., 242, 640-647.
[Ranson 1998] Ranson, N.A.; White, H.E.; Saibil, H.R. Chaperonins (1998), Biochem. J., 333, 233-242.
[Mendoza 1996] Mendoza, J.A.; Warren, T.; Dulin, P. The ATPase activity of chaperonin GroEL is highly stimulated at elevated temperatures (1996), Biochem. Biophys. Res. Commun., 229, 271-274.
[Cross 1996] Cross, S.J.; Cirulea, A.; Poomputsa, K.; Romaniec, M.P.; Freedman, R.B. Thermostable chaperonin from Clostridium thermocellum (1996), Biochem. J., 316, 615-622.
[Roseman 1996] Roseman, A.M.; Chen, S.; White, H.; Braig, K.; Saibil, H.R. The chaperonin ATPase cycle: mechanism of allosteric switching and movements of substrate-binding domains in GroEL (1996), Cell, 87, 241-251.
[Kubota 1995] Kubota, H.; Hynes, G.; Willison, K. the chaperonin containing t-complex polypeptide 1 (TCP-1). Multisubunit machinery assisting in protein folding and assembly in the eukaryotic cytosol (1995), Eur. J. Biochem., 230, 3-16.
[Diamant 1995] Diamant, S.; Azem, A.; Weiss, C.; Gouloubinoff, P. Effect of free and ATP-bound magnesium and manganese ions on the ATPase activity of chaperonin GroEL (1995), Biochemistry, 34, 273-277.
[Viitanen 1995] Viitanen, P.V.; Schmidt, M.; Buchner, J.; Suzuki, T.; Vierling, E.; Dickson, R.; Lorimer, G.H.; Gatenby, A.; Soll, J. Functional characterization of the higher plant chloroplast chaperonins (1995), J. Biol. Chem., 270, 18158-18164.
[Todd 1995] Todd, M.J.; Lorimer, G.H. Stability of the asymmetric Escherichia coli chaperonin complex (1995), J. Biol. Chem., 270, 5388-5394.
[Truscott 1994] Truscott, K.N.; Hoj, P.B.; Scopes, R.K. Purification and characterization of chaperonin 60 and chaperonin 10 from the anaerobic thermophile Thermoanaerobacter brockii (1994), Eur. J. Biochem., 222, 277-284.
[Gao 1994] Gao, Y.; Melki, R.; Walden, P.D.; Lewis, S.A.; Ampe, C.; Rommelaere, H.; Vandekerckhove, J.; Cowan, N.J. A novel cochaperonin that modulates the ATPase activity of cytoplasmic chaperonin (1994), J. Cell Biol., 125, 989-996.
[Todd 1994] Todd, M.J.; Viitanen, P.V.; Lorimer, G.H. Dynamics of the cochaperonin ATPase cycle: implications for facilitated protein folding (1994), Science, 265, 659-666.
[Torres-Ruiz 1992] Torres-Ruiz, J.A.; McFadden, B.A. Purification and characterization of chaperonin 10 from Chromatium vinosum (1992), Arch. Biochem. Biophys., 295, 172-179.
[Taguchi H.; Konishi 1991] Taguchi H.; Konishi, J.; Ishi, N.; Yoshida, M. A chaperonin from a thermophilic bacterium, Thermus thermophilus, that controls refoldings of several thermophilic enzymes (1991), J. Biol. Chem., 266, 22411-22418.
[Terlesky K.C.; Tabita 1991] Terlesky K.C.; Tabita, F.R. Purification and characterization of the chaperonin 10 and chaperonin 60 proteins from Rhodobacter sphaeroides (1991), Biochemistry, 30, 8181-8186.
[Viitanen 1990] Viitanen, P.V.; Lubben, T.H.; Reed, J.; Goloubinoff, P.; O'Keefe, D.P.; Lorimer, G.H. Chaperonin-facilitated refolding of ribulosebisphosphate carboxylase and ATP hydrolysis by chaperonin 60 (groel) are K+ dependent (1990), Biochemistry, 29, 5665-5671.
[Lubben 1989] Lubben, T.H.; Donaldson, G.K.; Viitanen, P.V.; Gatenby, A.A. Several proteins imported into chloroplasts from stable complexes with the GroEL-related chloroplast molecular chaperone (1989), Plant Cell, 1, 1223-1230.
[George 2004] George, R.; Kelly, S.M.; Price, N.C.; Erbse, A.; Fisher, M.; Lund, P.A. Three GroEL homologues from Rhizobium leguminosarum have distinct in vitro properties (2004), Biochem. Biophys. Res. Commun., 324, 822-828.
[Kusmierczyk 2003a] Kusmierczyk, A.R.; Martin, J. Nucleotide-dependent protein folding in the type II chaperonin from the mesophilic archaeon Methanococcus maripaludis (2003), Biochem. J., 371, 669-673.
[Inobe 2001] Inobe, T.; Makio, T.; Takasu-Ishikawa, E.; Terada, T.P.; Kuwajima, K. Nucleotide binding to the chaperonin GroEL: non-cooperative binding of ATP analogs and ADP, and cooperative effect of ATP (2001), Biochim. Biophys. Acta, 1545, 160-173.
[Melkani 2003] Melkani, G.C.; Zardeneta, G.; Mendoza, J.A. The ATPase activity of GroEL is supported at high temperatures by divalent cations that stabilize its structure (2003), BioMetals, 16, 479-484.
[Meyer 2003] Meyer, A.S.; Gillespie, J.R.; Walther, D.; Millet, I.S.; Doniach, S.; Frydman, J. Closing the folding chamber of the eukaryotic chaperonin requires the transition state of ATP hydrolysis (2003), Cell, 113, 369-381.
[Large 2002] Large, A.T.; Kovacs, E.; Lund, P.A. Properties of the chaperonin complex from the halophilic archaeon Haloferax volcanii (2002), FEBS Lett., 532, 309-312.
[Kusmierczyk 2003b] Kusmierczyk, A.R.; Martin, J. Nested cooperativity and salt dependence of the ATPase activity of the archaeal chaperonin Mm-cpn (2003), FEBS Lett., 547, 201-204.
[Kafri 2003] Kafri, G.; Horovitz, A. Transient kinetic analysis of ATP-induced allosteric transitions in the eukaryotic chaperonin containing TCP-1 (2003), J. Mol. Biol., 326, 981-987.
[Yoshida 2002] Yoshida, T.; Ideno, A.; Suzuki, R.; Yohda, M.; Maruyama, T. Two kinds of archaeal group II chaperonin subunits with different thermostability in Thermococcus strain KS-1 (2002), Mol. Microbiol., 44, 761-769.
[Jung 2001] Jung, G.H.; Ahn, T.I. Purification and characterization of the GroESLx chaperonins from the symbiotic X-bacteria in Amoeba proteus (2001), Protein Expr. Purif., 23, 459-467.
[Wadhwa 2005] Wadhwa, R.; Takano, S.; Kaur, K.; Aida, S.; Yaguchi, T.; Kaul, Z.; Hirano, T.; Taira, K.; Kaul, S.C. Identification and characterization of molecular interactions between mortalin/mtHsp70 and HSP60 (2005), Biochem. J., 391, 185-190.
[Endo 2006] Endo, A.; Sasaki, M.; Maruyama, A.; Kurusu, Y. Temperature adaptation of Bacillus subtilis by chromosomal groEL replacement (2006), Biosci. Biotechnol. Biochem., 70, 2357-2362.
[Chaudhuri 2005] Chaudhuri, T.K.; Gupta, P. Factors governing the substrate recognition by GroEL chaperone: a sequence correlation approach (2005), Cell Stress Chaperones, 10, 24-36.
[Pucciarelli 2006] Pucciarelli, S.; Parker, S.K.; Detrich, H.W.; Melki, R. Characterization of the cytoplasmic chaperonin containing TCP-1 from the Antarctic fish Notothenia coriiceps (2006), Extremophiles, 10, 537-549.
[Fernandes 2005] Fernandes, M.; Silva, R.; Roessle, S.C.; Bisch, P.M.; Rondinelli, E.; Urmenyi, T.P. Gene characterization and predicted protein structure of the mitochondrial chaperonin HSP10 of Trypanosoma cruzi (2005), Gene, 349, 135-142.
[Melkani 2005] Melkani, G.C.; Zardeneta, G.; Mendoza, J.A. On the chaperonin activity of GroEL at heat-shock temperature (2005), Int. J. Biochem. Cell Biol., 37, 1375-1385.
[Yi 2006] Yi, C.; Li, S.; Wang, J.; Wei, N.; Deng, X.W. Affinity purification reveals the association of WD40 protein constitutive photomorphogenic 1 with the hetero-oligomeric TCP-1 chaperonin complex in mammalian cells (2006), Int. J. Biochem. Cell Biol., 38, 1076-1083.
[van Duijn 2006] van Duijn, E.; Simmons, D.A.; van den Heuvel, R.H.; Bakkes, P.J.; van Heerikhuizen, H.; Heeren, R.M.; Robinson, C.V.; van der Vies, S.M.; Heck, A.J. Tandem mass spectrometry of intact GroEL-substrate complexes reveals substrate-specific conformational changes in the trans ring (2006), J. Am. Chem. Soc., 128, 4694-4702.
[Qamra 2004] Qamra, R.; Mande, S.C. Crystal structure of the 65-kilodalton heat shock protein, chaperonin 60.2, of Mycobacterium tuberculosis (2004), J. Bacteriol., 186, 8105-8113.
[Figueiredo 2004] Figueiredo, L.; Klunker, D.; Ang, D.; Naylor, D.J.; Kerner, M.J.; Georgopoulos, C.; Hartl, F.U.; Hayer-Hartl, M. Functional characterization of an archaeal GroEL/GroES chaperonin system: significance of substrate encapsulation (2004), J. Biol. Chem., 279, 1090-1099.
[Khor 2004] Khor, H.K.; Fisher, M.T.; Schoeneich, C. Potential role of methionine sulfoxide in the inactivation of the chaperone GroEL by hypochlorous acid (HOCl) and peroxynitrite(ONOO-) (2004), J. Biol. Chem., 279, 19486-19493.
[Chaudhry 2004] Chaudhry, C.; Horwich, A.L.; Brunger, A.T.; Adams, P.D. Exploring the structural dynamics of the E. coli chaperonin GroEL using translation-libration-screw crystallographic refinement of intermediate states (2004), J. Mol. Biol., 342, 229-245.
[Bartolucci 2005] Bartolucci, C.; Lamba, D.; Grazulis, S.; Manakova, E.; Heumann, H. Crystal structure of wild-type chaperonin GroEL (2005), J. Mol. Biol., 354, 940-951.
[Cabo-Bilbao 2006] Cabo-Bilbao, A.; Spinelli, S.; Sot, B.; Agirre, J.; Mechaly, A.E.; Muga, A.; Guerin, D.M. Crystal structure of the temperature-sensitive and allosteric-defective chaperonin GroELE461K (2006), J. Struct. Biol., 155, 482-492.
[Zamora-Veyl 2005] Zamora-Veyl, F.B.; Kroemer, M.; Zander, D.; Clos, J. Stage-specific expression of the mitochondrial co-chaperonin of Leishmania donovani, CPN10 (2005), Kinetoplastid Biol. Dis., 4, 3.
[van der Giezen 2005] van der Giezen, M.; Leon-Avila, G.; Tovar, J. Characterization of chaperonin 10 (Cpn10) from the intestinal human pathogen Entamoeba histolytica (2005), Microbiology, 151, 3107-3115.
[Jones 2006] Jones, H.; Preuss, M.; Wright, M.; Miller, A.D. The mechanism of GroEL/GroES folding/refolding of protein substrates revisited (2006), Org. Biomol. Chem., 4, 1223-1235.
[Bazzocchi 2004] Bazzocchi, C.; Lecchi, C.; Kramer, L.H.; Genchi, C.; Bandi, C. Sequencing of the complete gene coding for the GroEL of the Wolbachia of Dirofilaria immitis and expression and purification of the recombinant protein (2004), Parassitologia, 46, 307-310.
[Horst 2005] Horst, R.; Bertelsen, E.B.; Fiaux, J.; Wider, G.; Horwich, A.L.; Wuethrich, K. Direct NMR observation of a substrate protein bound to the chaperonin GroEL (2005), Proc. Natl. Acad. Sci. USA, 102, 12748-12753.
[Panda 2004] Panda, M.; Horowitz, P.M. Activation parameters for the spontaneous and pressure-induced phases of the dissociation of single-ring GroEL (SR1) chaperonin (2004), Protein J., 23, 85-94.
[Shimamura 2004] Shimamura, T.; Koike-Takeshita, A.; Yokoyama, K.; Masui, R.; Murai, N.; Yoshida, M.; Taguchi, H.; Iwata, S. Crystal structure of the native chaperonin complex from Thermus thermophilus revealed unexpected asymmetry at the cis-cavity (2004), Structure, 12, 1471-1480.
[Valle 2001] Valle, F.; Dietler, G.; Londei, P. Single-molecule imaging by atomic force microscopy of the native chaperonin complex of the thermophilic archaeon Sulfolobus solfataricus (2001), Biochem. Biophys. Res. Commun., 288, 258-262.
[Koeck 1998] Koeck, P.J.; Kagawa, H.K.; Ellis, M.J.; Hebert, H.; Trent, J.D. Two-dimensional crystals of reconstituted beta-subunits of the chaperonin TF55 from Sulfolobus shibatae (1998), Biochim. Biophys. Acta, 1429, 40-44.
[Ruggero 1998] Ruggero, D.; Ciammaruconi, A.; Londei, P. The chaperonin of the archaeon Sulfolobus solfataricus is an RNA-binding protein that participates in ribosomal RNA processing (1998), EMBO J., 17, 3471-3477.
[Guagliardi 1995] Guagliardi, A.; Cerchia, L.; Rossi, M. Prevention of in vitro protein thermal aggregation by the Sulfolobus solfataricus chaperonin. Evidence for nonequivalent binding surfaces on the chaperonin molecule (1995), J. Biol. Chem., 270, 28126-28132.
[Quaite-Randall 1995] Quaite-Randall, E.; Trent, J.D.; Josephs, R.; Joachimiak, A. Conformational cycle of the archaeosome, a TCP1-like chaperonin from Sulfolobus shibatae (1995), J. Biol. Chem., 270, 28818-28823.
[Knapp 1994] Knapp, S.; Schmidt-Krey, I.; Hebert, H.; Bergman, T.; Jörnvall, H.; Ladenstein, R. The molecular chaperonin TF55 from the thermophilic archaeon Sulfolobus solfataricus. A biochemical and structural characterization (1994), J. Mol. Biol., 242, 397-407.
[Schoehn 2000] Schoehn, G.; Quaite-Randall, E.; Jimenez, J.L.; Joachimiak, A.; Saibil, H.R. Three conformations of an archaeal chaperonin, TF55 from Sulfolobus shibatae (2000), J. Mol. Biol., 296, 813-819.
[Ellis 1998] Ellis, M.J.; Knapp, S.; Koeck, P.J.; Fakoor-Biniaz, Z.; Ladenstein, R.; Hebert, H. Two-dimensional crystallization of the chaperonin TF55 from the hyperthermophilic archaeon Sulfolobus solfataricus (1998), J. Struct. Biol., 123, 30-36.
[Guagliardi 1994] Guagliardi, A.; Cerchia, L.; Bartolucci, S.; Rossi, M. The chaperonin from the archaeon Sulfolobus solfataricus promotes correct refolding and prevents thermal denaturation in vitro (1994), Protein Sci., 3, 1436-1443.
[Melkani 2008] Melkani, G.C.; Sielaff, R.L.; Zardeneta, G.; Mendoza, J.A. Divalent cations stabilize GroEL under conditions of oxidative stress (2008), Biochem. Biophys. Res. Commun., 368, 625-630.
[Hawkins 2008] Hawkins, T.A.; Haramis, A.; Etard, C.; Prodromou, C.; Vaughan, C.K.; Ashworth, R.; Ray, S.; Behra, M.; Holder, N.; Talbot, W.S.; Pearl, L.H.; Strahle, U.; Wilson, S.W. The ATPase-dependent chaperoning activity of Hsp90a regulates thick filament formation and integration during skeletal muscle myofibrillogenesis (2008), Development, 135, 1147-1156.
[Tang 2008] Tang, Y.C.; Chang, H.C.; Chakraborty, K.; Hartl, F.U.; Hayer-Hartl, M. Essential role of the chaperonin folding compartment in vivo (2008), EMBO J., 27, 1458-1468.
[Yoshida 2007] Yoshida, T.; Iizuka, R.; Itami, K.; Yasunaga, T.; Sakuraba, H.; Ohshima, T.; Yohda, M.; Maruyama, T. Comparative analysis of the protein folding activities of two chaperonin subunits of Thermococcus strain KS-1: the effects of beryllium fluoride (2007), Extremophiles, 11, 225-235.
[Hongo 2006] Hongo, K.; Hirai, H.; Uemura, C.; Ono, S.; Tsunemi, J.; Higurashi, T.; Mizobata, T.; Kawata, Y. A novel ATP/ADP hydrolysis activity of hyperthermostable group II chaperonin in the presence of cobalt or manganese ion (2006), FEBS Lett., 580, 34-40.
[Chen 2007] Chen, H.Y.; Chu, Z.M.; Ma, Y.H.; Zhang, Y.; Yang, S.L. Expression and characterization of the chaperonin molecular machine from the hyperthermophilic archaeon Pyrococcus furiosus (2007), J. Basic Microbiol., 47, 132-137.
[Bonshtien 2007] Bonshtien, A.L.; Weiss, C.; Vitlin, A.; Niv, A.; Lorimer, G.H.; Azem, A. Significance of the N-terminal domain for the function of chloroplast cpn20 chaperonin (2007), J. Biol. Chem., 282, 4463-4469.
[Bross 2008] Bross, P.; Naundrup, S.; Hansen, J.; Nielsen, M.N.; Christensen, J.H.; Kruh?ffer, M.; Palmfeldt, J.; Corydon, T.J.; Gregersen, N.; Ang, D.; Georgopoulos, C.; Nielsen, K.L. The Hsp60-(p.V98I) mutation associated with Hereditary Spastic Paraplegia SPG13 compromises chaperonin function both in vitro and in vivo (2008), J. Biol. Chem., 283, 15694-15700.
[Danziger 2006] Danziger, O.; Shimon, L.; Horovitz, A. Glu257 in GroEL is a sensor involved in coupling polypeptide substrate binding to stimulation of ATP hydrolysis (2006), Protein Sci., 15, 1270-1276.
[Chapman 2009] Chapman, E.; Farr, G.W.; Furtak, K.; Horwich, A.L. A small molecule inhibitor selective for a variant ATP-binding site of the chaperonin GroEL (2009), Bioorg. Med. Chem. Lett., 19, 811-813.
[Hirai 2008] Hirai, H.; Noi, K.; Hongo, K.; Mizobata, T.; Kawata, Y. Functional characterization of the recombinant group II chaperonin alpha from Thermoplasma acidophilum (2008), J. Biochem., 143, 505-515.
[Kanzaki 2008] Kanzaki, T.; Iizuka, R.; Takahashi, K.; Maki, K.; Masuda, R.; Sahlan, M.; Yebenes, H.; Valpuesta, J.M.; Oka, T.; Furutani, M.; Ishii, N.; Kuwajima, K.; Yohda, M. Sequential action of ATP-dependent subunit conformational change and interaction between helical protrusions in the closure of the built-in lid of group II chaperonins (2008), J. Biol. Chem., 283, 34773-34784.
[Li 2009] Li, Y.; Gao, X.; Chen, L. GroEL Recognizes an amphipathic helix and binds to the hydrophobic side (2009), J. Biol. Chem., 284, 4324-4331.
[Tehver 2008] Tehver, R.; Thirumalai, D. Kinetic model for the coupling between allosteric transitions in GroEL and substrate protein folding and aggregation (2008), J. Mol. Biol., 377, 1279-1295.
[BRENDA reference 699544] BRENDA reference 699544 
[Clare 2009] Clare, D.K.; Bakkes, P.J.; van Heerikhuizen, H.; van der Vies, S.M.; Saibil, H.R. Chaperonin complex with a newly folded protein encapsulated in the folding chamber (2009), Nature, 457, 107-110.
[Grason 2008] Grason, J.P.; Gresham, J.S.; Lorimer, G.H. Setting the chaperonin timer: a two-stroke, two-speed, protein machine (2008), Proc. Natl. Acad. Sci. USA, 105, 17339-17344.
[Chapman 2008] Chapman, E.; Farr, G.W.; Fenton, W.A.; Johnson, S.M.; Horwich, A.L. Requirement for binding multiple ATPs to convert a GroEL ring to the folding-active state (2008), Proc. Natl. Acad. Sci. USA, 105, 19205-19210.
[Chaudhuri 2009] Chaudhuri, T.K.; Verma, V.K.; Maheshwari, A. GroEL assisted folding of large polypeptide substrates in Escherichia coli: Present scenario and assignments for the future (2009), Prog. Biophys. Mol. Biol., 99, 42-50.
[Hosono 2008] Hosono, K.; Ueno, T.; Taguchi, H.; Motojima, F.; Zako, T.; Yoshida, M.; Funatsu, T. Kinetic analysis of conformational changes of GroEL based on the fluorescence of tyrosine 506 (2008), Protein J., 27, 461-468.
[Kanno 2009] Kanno, R.; Koike-Takeshita, A.; Yokoyama, K.; Taguchi, H.; Mitsuoka, K. Cryo-EM structure of the native GroEL-GroES complex from thermus thermophilus encapsulating substrate inside the cavity (2009), Structure, 17, 287-293.
[Luo 2009] Luo, H.; Laksanalamai, P.; Robb, F.T. An exceptionally stable group II chaperonin from the hyperthermophile Pyrococcus furiosus (2009), Arch. Biochem. Biophys., 486, 12-18.
[Chen 2009] Chen, H.Y.; Tan, X.L.; Lu, J.; Zhang, C.X.; Zhang, Y.; Yang, S.L. Characterization of ATPase activity of class II chaperonin from the hyperthermophilic archaeon Pyrococcus furiosus (2009), Biotechnol. Lett., 31, 1753-1758.
[Pan 2010] Pan, X.; Reissman, S.; Douglas, N.R.; Huang, Z.; Yuan, D.S.; Wang, X.; McCaffery, J.M.; Frydman, J.; Boeke, J.D. Trivalent arsenic inhibits the functions of chaperonin complex (2010), Genetics, 186, 725-734.
[McCormack 2009] McCormack, E.A.; Altschuler, G.M.; Dekker, C.; Filmore, H.; Willison, K.R. Yeast phosducin-like protein 2 acts as a stimulatory co-factor for the folding of actin by the chaperonin CCT via a ternary complex (2009), J. Mol. Biol., 391, 192-206.
[Amit 2010] Amit, M.; Weisberg, S.J.; Nadler-Holly, M.; McCormack, E.A.; Feldmesser, E.; Kaganovich, D.; Willison, K.R.; Horovitz, A. Equivalent mutations in the eight subunits of the chaperonin CCT produce dramatically different cellular and gene expression phenotypes (2010), J. Mol. Biol., 401, 532-543.
[Kim 2010] Kim, S.Y.; Miller, E.J.; Frydman, J.; Moerner, W.E. Action of the chaperonin GroEL/ES on a non-native substrate observed with single-molecule FRET (2010), J. Mol. Biol., 401, 553-563.
[Tokuriki 2009] Tokuriki, N.; Tawfik, D.S. Chaperonin overexpression promotes genetic variation and enzyme evolution (2009), Nature, 459, 668-673.
[Zhang 2010] Zhang, J.; Baker, M.L.; Schroeder, G.F.; Douglas, N.R.; Reissmann, S.; Jakana, J.; Dougherty, M.; Fu, C.J.; Levitt, M.; Ludtke, S.J.; Frydman, J.; Chiu, W. Mechanism of folding chamber closure in a group II chaperonin (2010), Nature, 463, 379-383.
[Seixas 2010] Seixas, C.; Cruto, T.; Tavares, A.; Gaertig, J.; Soares, H. CCTalpha and CCTdelta chaperonin subunits are essential and required for cilia assembly and maintenance in Tetrahymena (2010), PLoS ONE, 5, e10704.
[Cun 2010] Cun, S.; Sun, H. A zinc-binding site by negative selection induces metallodrug susceptibility in an essential chaperonin (2010), Proc. Natl. Acad. Sci. USA, 107, 4943-4948.
[Douglas 2011] Douglas, N.R.; Reissmann, S.; Zhang, J.; Chen, B.; Jakana, J.; Kumar, R.; Chiu, W.; Frydman, J. Dual action of ATP hydrolysis couples lid closure to substrate release into the group II chaperonin chamber (2011), Cell, 144, 240-252.
[Clare 2012] Clare, D.K.; Vasishtan, D.; Stagg, S.; Quispe, J.; Farr, G.W.; Topf, M.; Horwich, A.L.; Saibil, H.R. ATP-triggered conformational changes delineate substrate-binding and -folding mechanics of the GroEL chaperonin (2012), Cell, 149, 113-123.
[Tyagi 2010] Tyagi, N.K.; Fenton, W.A.; Horwich, A.L. ATP-triggered ADP release from the asymmetric chaperonin GroEL/GroES/ADP7 is not the rate-limiting step of the GroEL/GroES reaction cycle (2010), FEBS Lett., 584, 951-953.
[Stuart 2011] Stuart, S.F.; Leatherbarrow, R.J.; Willison, K.R. A two-step mechanism for the folding of actin by the yeast cytosolic chaperonin (2011), J. Biol. Chem., 286, 178-184.
[Illingworth 2011] Illingworth, M.; Ramsey, A.; Zheng, Z.; Chen, L. Stimulating the substrate folding activity of a single ring GroEL variant by modulating the cochaperonin GroES (2011), J. Biol. Chem., 286, 30401-30408.
[Chen 2011] Chen, J.; Makabe, K.; Nakamura, T.; Inobe, T.; Kuwajima, K. Dissecting a bimolecular process of MgATP2- binding to the chaperonin GroEL (2011), J. Mol. Biol., 410, 343-356.
[Zhang 2011] Zhang, J.; Ma, B.; DiMaio, F.; Douglas, N.R.; Joachimiak, L.A.; Baker, D.; Frydman, J.; Levitt, M.; Chiu, W. Cryo-EM structure of a group II chaperonin in the prehydrolysis ATP-bound state leading to lid closure (2011), Structure, 19, 633-639.
[Tan 2015] Tan, L.; Hu, M.; Yu, S.; Wang, X.; Lu, F.; Liu, F.; Qiu, X.; Song, C.; Sun, Y.; Ding, C. Characterization of the chaperonin GroEL in Mycoplasma gallisepticum (2015), Arch. Microbiol., 197, 235-244.
[Illingworth 2015] Illingworth, M.; Salisbury, J.; Li, W.; Lin, D.; Chen, L. Effective ATPase activity and moderate chaperonin-cochaperonin interaction are important for the functional single-ring chaperonin system (2015), Biochem. Biophys. Res. Commun., 466, 15-20.
[Melkani 2012] Melkani, G.C.; Sielaff, R.; Zardeneta, G.; Mendoza, J.A. Interaction of oxidized chaperonin GroEL with an unfolded protein at low temperatures (2012), Biosci. Rep., 32, 299-303.
[Skjaerven 2015] Skjaerven, L.; Cuellar, J.; Martinez, A.; Valpuesta, J.M. Dynamics, flexibility, and allostery in molecular chaperonins (2015), FEBS Lett., 589, 2522-2532.
[Koike-Takeshita 2014] Koike-Takeshita, A.; Mitsuoka, K.; Taguchi, H. Asp-52 in combination with Asp-398 plays a critical role in ATP hydrolysis of chaperonin GroEL (2014), J. Biol. Chem., 289, 30005-30011.
[Saibil 2013] Saibil, H.R.; Fenton, W.A.; Clare, D.K.; Horwich, A.L. Structure and allostery of the chaperonin GroEL (2013), J. Mol. Biol., 425, 1476-1487.
[Haldar 2015] Haldar, S.; Gupta, A.J.; Yan, X.; Milicic, G.; Hartl, F.U.; Hayer-Hartl, M. Chaperonin-assisted protein folding: relative population of asymmetric and symmetric GroEL:GroES complexes (2015), J. Mol. Biol., 427, 2244-2255.
[Dalton 2015] Dalton, K.M.; Frydman, J.; Pande, V.S. The dynamic conformational cycle of the group I chaperonin C-termini revealed via molecular dynamics simulation (2015), PLoS ONE, 10, e0117724.
[Hayer-Hartl 2016] Hayer-Hartl, M.; Bracher, A.; Hartl, F.U. The GroEL-GroES chaperonin machine: a nano-cage for protein folding (2016), Trends Biochem. Sci., 41, 62-76.
[Semenyuk 2016] Semenyuk, P.I.; Orlov, V.N.; Sokolova, O.S.; Kurochkina, L.P. New GroEL-like chaperonin of bacteriophage OBP Pseudomonas fluorescens suppresses thermal protein aggregation in an ATP-dependent manner (2016), Biochem. J., 473, 2383-2393 .
[Willison 2018] Willison, K.R. The structure and evolution of eukaryotic chaperonin-containing TCP-1 and its mechanism that folds actin into a protein spring (2018), Biochem. J., 475, 3009-3034 .
[Semenyuk 2015] Semenyuk, P.I.; Orlov, V.N.; Kurochkina, L.P. Effect of chaperonin encoded by gene 146 on thermal aggregation of lytic proteins of bacteriophage EL Pseudomonas aeruginosa (2015), Biochemistry (Moscow), 80, 172-179 .
[Troesch 2015] Troesch, R.; Muehlhaus, T.; Schroda, M.; Willmund, F. ATP-dependent molecular chaperones in plastids - more complex than expected (2015), Biochim. Biophys. Acta, 1847, 872-888 .
[Suzuki 2016] Suzuki, Y.; Yura, K. Conformational shift in the closed state of GroEL induced by ATP-binding triggers a transition to the open state (2016), Biophys. Physicobiol., 13, 127-134 .
[Mizobata 2018] Mizobata, T.; Kawata, Y. The versatile mutational repertoire of Escherichia coli GroEL, a multidomain chaperonin nanomachine (2018), Biophys. Rev., 10, 631-640 .
[Zhang 2016] Zhang, S.; Zhou, H.; Yu, F.; Bai, C.; Zhao, Q.; He, J.; Liu, C. Structural insight into the cooperation of chloroplast chaperonin subunits (2016), BMC Biol., 14, 29 .
[Yan 2018] Yan, X.; Shi, Q.; Bracher, A.; Milicic, G.; Singh, A.K.; Hartl, F.U.; Hayer-Hartl, M. GroEL ring separation and exchange in the chaperonin reaction (2018), Cell, 172, 605-617.e11 .
[Ogawa 2018] Ogawa, N.; Yamamoto, Y.Y.; Abe, K.; Sekiguchi, H.; Sasaki, Y.C.; Ishikawa, A.; Frydman, J.; Yohda, M. Time-resolved measurement of the ATP-dependent motion of the group II chaperonin by diffracted electron tracking (2018), Int. J. Mol. Sci., 19, E950 .
[Gao 2015] Gao, L.; Imanaka, T.; Fujiwara, S. A mutant chaperonin that is functional at lower temperatures enables hyperthermophilic archaea to grow under cold-stress conditions (2015), J. Bacteriol., 197, 2642-2652 .
[Chilukoti 2016] Chilukoti, N.; Kumar, C.M.; Mande, S.C. GroEL2 of Mycobacterium tuberculosis Reveals the Importance of Structural Pliability in Chaperonin Function (2016), J. Bacteriol., 198, 486-497 .
[Illingworth 2017] Illingworth, M.; Hooppaw, A.J.; Ruan, L.; Fisher, D.J.; Chen, L. Biochemical and genetic analysis of the Chlamydia GroEL chaperonins (2017), J. Bacteriol., 199, e00844-16 .
[Molugu 2015] Molugu, S.K.; Li, J.; Bernal, R.A. Separation of E. coli chaperonin groEL from beta-galactosidase without denaturation (2015), J. Chromatogr. B Analyt. Technol. Biomed. Life Sci., 1007, 93-99 .
[An 2016] An, Y.J.; Rowland, S.E.; Robb, F.T.; Cha, S.S. Purification, crystallization, and preliminary X-ray crystallographic analysis of the group III chaperonin from Carboxydothermus hydrogenoformans (2016), J. Microbiol., 54, 440-444 .
[Lopez 2015] Lopez, T.; Dalton, K.; Frydman, J. The mechanism and function of group II chaperonins (2015), J. Mol. Biol., 427, 2919-2930 .
[Yamamoto 2016] Yamamoto, D.; Ando, T. Chaperonin GroEL-GroES functions as both alternating and non-alternating engines (2016), J. Mol. Biol., 428, 3090-3101 .
[Korobko 2016] Korobko, I.; Nadler-Holly, M.; Horovitz, A. Transient kinetic analysis of ATP hydrolysis by the CCT/TRiC chaperonin (2016), J. Mol. Biol., 428, 4520-4527 .
[An 2017] An, Y.J.; Rowland, S.E.; Na, J.H.; Spigolon, D.; Hong, S.K.; Yoon, Y.J.; Lee, J.H.; Robb, F.T.; Cha, S.S. Structural and mechanistic characterization of an archaeal-like chaperonin from a thermophilic bacterium (2017), Nat. Commun., 8, 827 .
[Lorimer 2018] Lorimer, G.H.; Fei, X.; Ye, X. The GroEL chaperonin a protein machine with pistons driven by ATP binding and hydrolysis (2018), Philos. Trans. R. Soc. Lond. B Biol. Sci., 373, 20170179 .
[Mao 2015] Mao, J.; Chi, W.; Ouyang, M.; He, B.; Chen, F.; Zhang, L. PAB is an assembly chaperone that functions downstream of chaperonin 60 in the assembly of chloroplast ATP synthase coupling factor 1 (2015), Proc. Natl. Acad. Sci. USA, 112, 4152-4157 .
[Gruber 2017] Gruber, R.; Levitt, M.; Horovitz, A. Sequential allosteric mechanism of ATP hydrolysis by the CCT/TRiC chaperone is revealed through Arrhenius analysis (2017), Proc. Natl. Acad. Sci. USA, 114, 5189-5194 .
[Wang 2018] Wang, X.; Chen, H.; Lu, X.; Chi, H.; Li, S.; Huang, F. Probing the interaction mechanisms between transmembrane peptides and the chaperonin GroEL with fluorescence anisotropy (2018), Spectrochim. Acta A.Mol. Biomol. Spectrosc., 194, 1-7 .
[Boshoff 2015] Boshoff, A. Chaperonin-co-chaperonin interactions (2015), Subcell. Biochem., 78, 153-178 .
[Yusof 2019] Yusof, N.A.; Kamaruddin, S.; Abu Bakar, F.D.; Mahadi, N.M.; Abdul Murad, A.M. Structural and functional insights into TRiC chaperonin from a psychrophilic yeast, Glaciozyma antarctica (2019), Cell Stress Chaperones, 24, 351-368 .
[Pouchucq 2018] Pouchucq, L.; Lobos-Ruiz, P.; Araya, G.; Valpuesta, J.M.; Monasterio, O. The chaperonin CCT promotes the formation of fibrillar aggregates of gamma-tubulin (2018), Biochim. Biophys. Acta Proteins Proteom., 1866, 519-526.
[Chen 2023] Chen, Y.; Kang, J.; Zhen, R.; Zhang, L.; Chen, C. A genome-wide CRISPR screen identifies the CCT chaperonin as a critical regulator of vesicle trafficking (2023), FASEB J., 37, e22757.
[Zhao 2018a] Zhao, Q.; Liu, C. Chloroplast chaperonin An intricate protein folding machine for photosynthesis (2018), Front. Mol. Biosci., 4, 98.
[Vitlin Gruber 2018] Vitlin Gruber, A.; Vugman, M.; Azem, A.; Weiss, C.E. Reconstitution of pure chaperonin hetero-oligomer preparations in vitro by temperature modulation (2018), Front. Mol. Biosci., 5, 5-5.
[Puri 2019] Puri, S.; Chaudhuri, T.K. Improvement of structural stability and functional efficiency of chaperonin GroEL mediated by mixed salt (2019), Int. J. Biol. Macromol., 129, 792-798.
[Singh 2020] Singh, A.K.; Balchin, D.; Imamoglu, R.; Hayer-Hartl, M.; Hartl, F.U. Efficient catalysis of protein folding by GroEL/ES of the obligate chaperonin substrate MetF (2020), J. Mol. Biol., 432, 2304-2318.
[Rodriguez-Vazquez 2021] Rodriguez-Vazquez, M.; Muniz-Lino, M.A.; Shibayama, M.; Cruz-Tapia, R.O.; Portilla-Robertson, J.; Ortiz-Garcia, J.Z.; Martinez-Ricardez, A.L.; Liceaga-Escalera, C.; Rodriguez, M.A. Overexpression and extra-mitochondrial localization of the chaperonin Hsp60 in ameloblastoma (2021), J. Oral Biosci., 63, 271-277.
[Cuellar 2019] Cuellar, J.; Ludlam, W.G.; Tensmeyer, N.C.; Aoba, T.; Dhavale, M.; Santiago, C.; Bueno-Carrasco, M.T.; Mann, M.J.; Plimpton, R.L.; Makaju, A.; Franklin, S.; Willardson, B.M.; Valpuesta, J.M. Structural and functional analysis of the role of the chaperonin CCT in mTOR complex assembly (2019), Nat. Commun., 10, 2865.
[Zhao 2018b] Zhao, Y.; Dabrowski-Tumanski, P.; Niewieczerzal, S.; Sulkowska, J.I. The exclusive effects of chaperonin on the behavior of proteins with 52 knot (2018), PLoS Comput. Biol., 14, e1005970.
[Bracher 2020] Bracher, A.; Paul, S.S.; Wang, H.; Wischnewski, N.; Hartl, F.U.; Hayer-Hartl, M. Structure and conformational cycle of a bacteriophage-encoded chaperonin (2020), PLoS ONE, 15, e0230090.
[Wang 2019] Wang, J.; Enriquez, A.S.; Li, J.; Rodriguez, A.; Holguin, B.; Von Salzen, D.; Bhatt, J.M.; Bernal, R.A. MitCHAP-60 and hereditary spastic paraplegia SPG-13 arise from an inactive hsp60 chaperonin that fails to fold the ATP synthase beta-subunit (2019), Sci. Rep., 9, 12300.